# PKC

Organism: Homo sapiens
Source: iPTMnet

Substrates (phosphorylation sites) (54):
- MARCKS (myristoylated alanine rich protein kinase C substrate): S159 (UniProt); S163 (UniProt); S167 (UniProt); S170 (UniProt); PMID 8557118, 20068231, 17924679, 17081983
- RPS6KB2 (ribosomal protein S6 kinase B2): S473 (UniProt); PMID 12529391
- KLHL3 (kelch like family member 3): S433 (UniProt); PMID 25313067
- PTPN1 (protein tyrosine phosphatase non-receptor type 1): S378 (UniProt); PMID 21406692
- ADD2 (adducin 2): S703 (UniProt); S713 (UniProt); PMID 8810272
- EGFR (epidermal growth factor receptor): T678 (UniProt); PMID 10523301
- FSCN1 (fascin actin-bundling protein 1): S39 (UniProt); PMID 22155786
- GRIN1 (glutamate ionotropic receptor NMDA type subunit 1): S889 (UniProt); S890 (UniProt); S896 (UniProt); S897 (UniProt); PMID 8316301
- HDAC5 (histone deacetylase 5): T292 (UniProt); PMID 20188095
- CFTR (CF transmembrane conductance regulator): S686 (UniProt); S790 (UniProt); PMID 1377674
- ANXA1 (annexin A1): S27 (UniProt); PMID 2457390
- NR1I3 (nuclear receptor subfamily 1 group I member 3): T38 (UniProt); PMID 19858220
- H3C1 (H3 clustered histone 1): T12 (UniProt); T7 (UniProt); PMID 12560483, 20228790
- CORO1B (coronin 1B): S2 (UniProt); PMID 16027158
- ANXA2 (annexin A2): S26 (UniProt); PMID 28669632
- PDE3A (phosphodiesterase 3A): S428 (UniProt); S438 (UniProt); PMID 25961942
- CD44 (CD44 molecule (IN blood group)): S672 (UniProt); PMID 12032545
- VIM (vimentin): S10 (UniProt); S34 (UniProt); S39 (UniProt); S42 (UniProt); S7 (UniProt); S9 (UniProt); PMID 14762106, 18669648
- CXCR4 (C-X-C motif chemokine receptor 4): S324 (UniProt); S325 (UniProt); PMID 19116316
- ATP2B1 (ATPase plasma membrane Ca2+ transporting 1): T1116 (UniProt); PMID 1827443
- PPP1R14A (protein phosphatase 1 regulatory inhibitor subunit 14A): T38 (UniProt); PMID 15003508
- CDKN1A (cyclin dependent kinase inhibitor 1A): S146 (UniProt); S160 (UniProt); PMID 10753973
- ADAP1 (ArfGAP with dual PH domains 1): S87 (UniProt); T276 (UniProt); PMID 12893243
- RAF1 (Raf-1 proto-oncogene, serine/threonine kinase): S259 (UniProt); S499 (UniProt); PMID 10576742, 8349614
- APBB1 (amyloid beta precursor protein binding family B member 1): S459 (UniProt); PMID 36250347
- KRT20 (keratin 20): S13 (UniProt); PMID 16608857
- BCL2 (BCL2 apoptosis regulator): S70 (UniProt); PMID 18570871
- IQGAP1 (IQ motif containing GTPase activating protein 1): S1441 (UniProt); PMID 15695813
- SOCS2 (suppressor of cytokine signaling 2): S52 (UniProt); PMID 31578312
- SLC26A6 (solute carrier family 26 member 6): K582 (UniProt); N553 (UniProt); PMID 15990874
- CD3G (CD3 gamma subunit of T-cell receptor complex): S148 (UniProt); PMID 2540970
- FYN (FYN proto-oncogene, Src family tyrosine kinase): T12 (UniProt); PMID 15537652
- EIF6 (eukaryotic translation initiation factor 6): S235 (UniProt); PMID 14654845
- GRIK2 (glutamate ionotropic receptor kainate type subunit 2): S846 (UniProt); S868 (UniProt); PMID 22808340
- SCN5A (sodium voltage-gated channel alpha subunit 5): S1503 (UniProt); PMID 19666841
- TRAF2 (TNF receptor associated factor 2): T117 (UniProt); PMID 19150425
- FCGR3A (Fc gamma receptor IIIa): S236 (UniProt); T237 (UniProt); PMID 23024279
- H3C15 (H3 clustered histone 15): T12 (UniProt); T7 (UniProt); PMID 12560483, 20228790
- VASP (vasodilator stimulated phosphoprotein): S157 (UniProt); PMID 16197368
- CORO1A (coronin 1A): S2 (UniProt); T412 (UniProt); PMID 23100250
- ITGB2 (integrin subunit beta 2): S745 (UniProt); T758 (UniProt); PMID 11700305
- PSEN1 (presenilin 1): S346 (UniProt); PMID 14576165
- HABP4 (hyaluronan binding protein 4): T354 (UniProt); T375 (UniProt); PMID 14699138
- EIF4E (eukaryotic translation initiation factor 4E): S209 (UniProt); PMID 11154262
- CAD (carbamoyl-phosphate synthetase 2, aspartate transcarbamylase, and dihydroorotase): S1873 (UniProt); PMID 17485345
- PLEK (pleckstrin): S113 (UniProt); S117 (UniProt); PMID 8615792, 19367720
- RASGRP1 (RAS guanyl releasing protein 1): T184 (UniProt); PMID 15657177
- KCNJ13 (potassium inwardly rectifying channel subfamily J member 13): S201 (UniProt); PMID 18976636
- H3-3A (H3.3 histone A): T12 (UniProt); T7 (UniProt); PMID 12560483, 20228790
- SCN9A (sodium voltage-gated channel alpha subunit 9): S1490 (UniProt); PMID 25240195
- ADD1 (adducin 1): S716 (UniProt); S726 (UniProt); PMID 24275569, 8810272
- PRKD2 (protein kinase D2): S706 (UniProt); PMID 12058027
- HSPB8 (heat shock protein family B (small) member 8): T63 (UniProt); PMID 11816564
- TRPM4 (transient receptor potential cation channel subfamily M member 4): S1145 (UniProt); S1152 (UniProt); PMID 15590641
